Peptidoglycan
Rattus norvegicus, Comparative Toxicogenomics Database, MeSH D010457

Interactions in context:
- [Peptidoglycan co-treated with Polysaccharides co-treated with Ozone] results in increased activity of CAT protein (PMID 23911887)
- [Ozone co-treated with Peptidoglycan co-treated with Polysaccharides] results in decreased expression of IL1B mRNA (PMID 23911887)
- Ozone inhibits the reaction [[Peptidoglycan co-treated with Polysaccharides] results in decreased activity of SOD1 protein] (PMID 23911887)
- [Peptidoglycan co-treated with Polysaccharides] results in decreased activity of SOD1 protein (PMID 23911887)
- Oxygen promotes the reaction [[Peptidoglycan co-treated with Polysaccharides] results in increased expression of TNF protein] (PMID 23911887)
- [Ozone co-treated with Peptidoglycan co-treated with Polysaccharides] results in decreased expression of TNF mRNA (PMID 23911887)
- Ozone inhibits the reaction [[Peptidoglycan co-treated with Polysaccharides] results in increased expression of TNF protein] (PMID 23911887)
- [Peptidoglycan co-treated with Polysaccharides] results in increased expression of TNF protein (PMID 23911887)

Effects on cell and tissue processes:
- Oxygen inhibits the reaction [[Peptidoglycan co-treated with Polysaccharides] results in decreased cell redox homeostasis], in Spleen (PMID 23911887)
- Ozone inhibits the reaction [[Peptidoglycan co-treated with Polysaccharides] results in decreased cell redox homeostasis], in Spleen (PMID 23911887)
- [Peptidoglycan co-treated with Polysaccharides] results in decreased cell redox homeostasis, in Spleen (PMID 23911887)
- Ozone inhibits the reaction [[Peptidoglycan co-treated with Polysaccharides] results in increased nitric oxide biosynthetic process], in Spleen (PMID 23911887)
- [Peptidoglycan co-treated with Polysaccharides] results in increased nitric oxide biosynthetic process, in Spleen (PMID 23911887)
